Cytoskeleton
Organism: Homo sapiens
Source: Wang, function

Members (37):
1. ACTG1, ACTN3, ANK1, ARPC1B, CAPZB, CFL1, CTNNA1, CTNND1, CTTN, DSP, DST, EPPK1, EZR, FLNA, GSN, HIP1, KLC1, KRT19, LMNA, MAP1A, MAP1B, MAP2, MBP, MCF2, MYO18A, MYRIP, NEFH, NEFM, PLEC, PPP1R9B, PTPN13, SPTBN2, TLN1, TUBA1A, TUBA1B, TUBB, VCL